Pathway figure: Model of IQGAP1 functioning as a scaffold in the MAP kinase pathway
Paper: IQGAP1 Is a Scaffold for Mitogen-Activated Protein Kinase Signaling. Monideepa Roy, et al. Mol Cell Biol. 2005 Sep;25(18):7940-7952. PMC1234344, FIG. 12
Automatic matches of the figure's words to Homo sapiens gene names (unchecked): IQGAP1, BRAF, RAF1, ARAF, MAPK1, MAP2K1, MAP2K2, MAPK3

Caption: Model of IQGAP1 functioning as a scaffold in the MAP kinase pathway. (A) When the concentration of the scaffolding protein, IQGAP1, is too low, functional IQGAP1 complexes containing MEK and ERK are unable to form. (B) At the optimal scaffold concentration, the kinases are in an appropriate stoichiometric ratio with IQGAP1. Functional MAP kinase signaling complexes are formed. (C) When the concentration of IQGAP1 is excessive, many different IQGAP1 molecules harboring only one of the components of the cascade form complexes, which cannot function optimally. The binding site for ERK2 on IQGAP1 is the region containing the polyproline binding domain (WW) and that of MEK is the region spanning the calmodulin-binding motif (IQ). Raf binding to IQGAP1 has not been documented.
